Reaction: NADP+ + Acenaphthen-1-ol <-> H+ + NADPH + 1-Acenaphthenone (SABIO-RK)

Cavia porcellus: alcohol dehydrogenase (NADP+) (EC 1.1.1.2). Source: Dihydrodiol dehydrogenases in guinea pig liver (PMID 3535806).
  - NADP+ + Acenaphthen-1-ol => H+ + NADPH + 1-Acenaphthenone; tissue liver; rate law Michaelis-Menten; pH 10.5, 25 °C; Vmax 0.00016 katal g^-1, concentration(Acenaphthen-1-ol) 0 to 0.0005 M, Km(Acenaphthen-1-ol) 0.00023 M, concentration(NADP+) 0.00025 M
  - NADP+ + Acenaphthen-1-ol => 1-Acenaphthenone + NADPH + H+; tissue liver; rate law Michaelis-Menten; pH 10.5, 25 °C; Vmax 0.0001267 katal g^-1, concentration(Acenaphthen-1-ol) 0 to 0.0005 M, concentration(NADP+) 0.00025 M, Km(Acenaphthen-1-ol) 0.0002 M
  - Acenaphthen-1-ol + NADP+ => 1-Acenaphthenone + NADPH + H+; tissue liver; rate law Michaelis-Menten; pH 10.5, 25 °C; concentration(Acenaphthen-1-ol) 0 to 0.0005 M, Vmax 0.0003217 katal g^-1, concentration(NADP+) 0.00025 M, Km(Acenaphthen-1-ol) 0.00028 M
  - Acenaphthen-1-ol + NADP+ => H+ + 1-Acenaphthenone + NADPH; tissue liver; rate law Michaelis-Menten; pH 10.5, 25 °C; concentration(NADP+) 0.00025 M, Vmax 0.00011 katal g^-1, concentration(Acenaphthen-1-ol) 0 to 0.0005 M, Km(Acenaphthen-1-ol) 0.00024 M
  - NADP+ + Acenaphthen-1-ol => H+ + 1-Acenaphthenone + NADPH; tissue liver; rate law Michaelis-Menten; pH 10.5, 25 °C; Km(Acenaphthen-1-ol) 0.00012 M, concentration(Acenaphthen-1-ol) 0 to 0.0005 M, Vmax 2.433e-05 katal g^-1, concentration(NADP+) 0.00025 M
  - Acenaphthen-1-ol + NADP+ => H+ + NADPH + 1-Acenaphthenone; tissue liver; rate law Michaelis-Menten; pH 10.5, 25 °C; concentration(Acenaphthen-1-ol) 0 to 0.0005 M, Vmax 7.333e-06 katal g^-1, Km(Acenaphthen-1-ol) 0.00022 M, concentration(NADP+) 0.00025 M
  - NADP+ + Acenaphthen-1-ol => NADPH + H+ + 1-Acenaphthenone; tissue liver; concentration(NADP+) 0.00025 M, Vmax 8.9e-05 katal g^-1
Homo sapiens: 3alpha-hydroxysteroid dehydrogenase (A-specific) (EC 1.1.1.213), AKR1C4 (P17516). Source: Structure-function of human 3 alpha-hydroxysteroid dehydrogenases: genes and proteins (PMID 15026176).
  - Acenaphthen-1-ol + NADP+ => NADPH + 1-Acenaphthenone + H+; tissue Hep-G2 cell; rate law Michaelis-Menten; recombinant; pH 7.4, 25 °C; Km(Acenaphthen-1-ol) 0.00014 M, kcat 0.125 s^-1, kcat/Km(Acenaphthen-1-ol) 250 M^-1 s^-1, concentration(NADP+) 0.0023 M
Homo sapiens: 3alpha-hydroxysteroid dehydrogenase (A-specific) (EC 1.1.1.213), AKR1C3 (P42330). Source: Structure-function of human 3 alpha-hydroxysteroid dehydrogenases: genes and proteins (PMID 15026176).
  - Acenaphthen-1-ol + NADP+ => H+ + NADPH + 1-Acenaphthenone; tissue Hep-G2 cell; rate law Michaelis-Menten; recombinant; pH 7.4, 25 °C; kcat/Km(Acenaphthen-1-ol) 6000 M^-1 s^-1, concentration(NADP+) 0.0023 M, kcat 0.4167 s^-1, Km(Acenaphthen-1-ol) 7e-05 M
Homo sapiens: 3alpha-hydroxysteroid dehydrogenase (A-specific) (EC 1.1.1.213), AKR1C2 (P52895). Source: Structure-function of human 3 alpha-hydroxysteroid dehydrogenases: genes and proteins (PMID 15026176).
  - NADP+ + Acenaphthen-1-ol => NADPH + H+ + 1-Acenaphthenone; tissue Hep-G2 cell; rate law Michaelis-Menten; recombinant; pH 7.4, 25 °C; concentration(NADP+) 0.0023 M, kcat/Km(Acenaphthen-1-ol) 2.667e+04 M^-1 s^-1, kcat 0.585 s^-1, Km(Acenaphthen-1-ol) 2.2e-05 M
Homo sapiens: 3alpha-hydroxysteroid dehydrogenase (A-specific) (EC 1.1.1.213), AKR1C1 (Q04828). Source: Structure-function of human 3 alpha-hydroxysteroid dehydrogenases: genes and proteins (PMID 15026176).
  - Acenaphthen-1-ol + NADP+ => NADPH + 1-Acenaphthenone + H+; tissue Hep-G2 cell; rate law Michaelis-Menten; recombinant; pH 7.4, 25 °C; concentration(NADP+) 0.0023 M, Km(Acenaphthen-1-ol) 2.2e-05 M, kcat/Km(Acenaphthen-1-ol) 2.167e+04 M^-1 s^-1, kcat 0.49 s^-1
Homo sapiens: trans-1,2-dihydrobenzene-1,2-diol dehydrogenase (EC 1.3.1.20). Source: Expression and Characterization of Four Recombinant Human Dihydrodiol Dehydrogenase Isoforms: Oxidation of trans-7,8-Dihydroxy-7,8-dihydrobenzo[alpha]pyrene to the Activated o-Quinone Metabolite Benzo[alpha]pyrene-7,8-dione (PMID 9578563).
  - NADP+ + Acenaphthen-1-ol => NADPH + 1-Acenaphthenone; tissue Hep-G2 cell; recombinant; pH 7.4, 25 °C; Km(Acenaphthen-1-ol) 0.00014 M, kcat 0.125 s^-1, kcat/Km(Acenaphthen-1-ol) 250 M^-1 s^-1, concentration(NADP+) 0.0023 M
  - NADP+ + Acenaphthen-1-ol => NADPH + 1-Acenaphthenone; tissue Hep-G2 cell; recombinant; pH 7.4, 25 °C; kcat 0.4167 s^-1, kcat/Km(Acenaphthen-1-ol) 6000 M^-1 s^-1, concentration(NADP+) 0.0023 M, Km(Acenaphthen-1-ol) 7e-05 M
Homo sapiens: trans-1,2-dihydrobenzene-1,2-diol dehydrogenase (EC 1.3.1.20), AKR1C2 (P52895). Source: Expression and Characterization of Four Recombinant Human Dihydrodiol Dehydrogenase Isoforms: Oxidation of trans-7,8-Dihydroxy-7,8-dihydrobenzo[alpha]pyrene to the Activated o-Quinone Metabolite Benzo[alpha]pyrene-7,8-dione (PMID 9578563).
  - NADP+ + Acenaphthen-1-ol => 1-Acenaphthenone + NADPH; tissue Hep-G2 cell; recombinant; pH 7.4, 25 °C; Km(Acenaphthen-1-ol) 2.2e-05 M, concentration(NADP+) 0.0023 M, kcat 0.585 s^-1, kcat/Km(Acenaphthen-1-ol) 2.667e+04 M^-1 s^-1
Homo sapiens: trans-1,2-dihydrobenzene-1,2-diol dehydrogenase (EC 1.3.1.20), AKR1C1 (Q04828). Source: cDNA cloning and expression of the human hepatic bile acid-binding protein. A member of the monomeric reductase gene family (PMID 8486699).
  - NADP+ + Acenaphthen-1-ol => 1-Acenaphthenone + H+ + NADPH; tissue Hep-G2 cell; recombinant; pH 9, 37 °C; concentration(Acenaphthen-1-ol) 0.00147 M, Km(NADP+) 1.16e-05 ± 1.06e-06 M, Km(Acenaphthen-1-ol) 1.35e-05 ± 2.61e-06 M, Vmax 3.733e-05 ± 7.833e-07 mol s^-1 g^-1, concentration(NADP+) 0.00025 M, concentration(unknown compound) 0.01 mg/ml
Homo sapiens: trans-1,2-dihydrobenzene-1,2-diol dehydrogenase (EC 1.3.1.20), AKR1C1 (Q04828). Source: Expression and Characterization of Four Recombinant Human Dihydrodiol Dehydrogenase Isoforms: Oxidation of trans-7,8-Dihydroxy-7,8-dihydrobenzo[alpha]pyrene to the Activated o-Quinone Metabolite Benzo[alpha]pyrene-7,8-dione (PMID 9578563).
  - NADP+ + Acenaphthen-1-ol => NADPH + 1-Acenaphthenone; tissue Hep-G2 cell; recombinant; pH 7.4, 25 °C; concentration(NADP+) 0.0023 M, kcat/Km(Acenaphthen-1-ol) 2.167e+04 M^-1 s^-1, Km(Acenaphthen-1-ol) 2.2e-05 M, kcat 0.49 s^-1
Mus musculus: With NAD(+) or NADP(+) as acceptor (EC 1.1.1), Akr1c21 (Q91WR5). Source: Mouse liver dihydrodiol dehydrogenases. Identity of the predominant and a minor form with 17 beta-hydroxysteroid dehydrogenase and aldehyde reductase (PMID 3276326).
  - Acenaphthen-1-ol + NADP+ => H+ + 1-Acenaphthenone + NADPH; tissue liver; pH 10, 25 °C; Vmax 9.833e-05 mol s^-1 g^-1, Km(Acenaphthen-1-ol) 0.00112 M, concentration(NADP+) 0.00025 M
Rattus norvegicus: 3alpha-hydroxysteroid dehydrogenase (B-specific) (EC 1.1.1.50). Source: Purification and properties of a 3 alpha-hydroxysteroid dehydrogenase of rat liver cytosol and its inhibition by anti-inflammatory drugs (PMID 6435601).
  - NADP+ + Acenaphthen-1-ol => H+ + 1-Acenaphthenone + NADPH; tissue liver; specific enz. activity 1.133e-05 mol s^-1 g^-1, concentration(NADP+) 0.0023 M, concentration(Acenaphthen-1-ol) 0.0005 M
  - NADP+ + Acenaphthen-1-ol => H+ + NADPH + 1-Acenaphthenone; tissue liver; pH 9, 25 °C; Vmax 2.833e-05 ± 5.667e-06 mol s^-1 g^-1, Vmax/Km(Acenaphthen-1-ol) 0.00675 l g^-1 s^-1, Km(Acenaphthen-1-ol) 0.0042 ± 0.001 M, concentration(Acenaphthen-1-ol) 0.00021 to 0.0014 M, concentration(NADP+) 0.0023 M